1,2-Diisopentadecanoyl-sn-glycerol (cpd15704) in ModelSEED biochemistry

formula C33H64O5, charge 0, mass 540.0

Formed in:
- H2O + 1,2-diisopentadecanoyl-sn-glycerol 3-phosphate <=> Phosphate + H+ + 1,2-Diisopentadecanoyl-sn-glycerol (rxn10241, EC 3.1.3.4)
Consumed in:
- ATP + 1,2-Diisopentadecanoyl-sn-glycerol <=> ADP + 1,2-diisopentadecanoyl-sn-glycerol 3-phosphate (rxn10256, EC 2.7.1.107)
- UDP-glucose + 1,2-Diisopentadecanoyl-sn-glycerol <=> UDP + H+ + Monoglucosyl-1,2 diisopentadecanoylglycerol (rxn10286)